Organism: Homo sapiens

Receptors in cell-cell communication lists:
- JMJD6 (Bifunctional arginine demethylase and lysyl-hydroxylase JMJD6): listed by Baccin 2019 (via LIANA), EMBRACE (via LIANA), HPMR (via LIANA), LIANA consensus, LRdb, NicheNet v1, NicheNet v2, OmniPath ligrecextra, Ramilowski 2015, Raredon 2019, connectomeDB2020, iTALK; plasma membrane ligand; literature supported; stimulation; Intracellular trafficking; PMID 10811223
- SCARB1 (Scavenger receptor class B member 1): listed by Baccin 2019 (via LIANA), EMBRACE (via LIANA), HPMR (via LIANA), LIANA consensus, LRdb, NicheNet v1, NicheNet v2, OmniPath ligrecextra, Ramilowski 2015, Raredon 2019, connectomeDB2020, iTALK; plasma membrane ligand; literature supported; stimulation; Intracellular trafficking; PMID 8999945, 12016218
- ADGRB1 (Adhesion G protein-coupled receptor B1): listed by Pavlicev 2017
- ERBB2 (Receptor tyrosine-protein kinase erbB-2): listed by NicheNet v1; predicted

Ligand: PTDSS1
Protein name: Phosphatidylserine synthase 1